Curated chemical-gene interactions, Comparative Toxicogenomics Database
Organism: Fundulus heteroclitus

Effects on cell and tissue processes:
- the compound inhibits the reaction [[sodium arsenite results in increased excretion] which results in increased transport of Texas red], in Kidney Tubules, Proximal (PMID 36201872)

Compound: bisindolylmaleimide I (MeSH C070515)
